A KEGG ortholog group

Name of this ortholog: small nucleolar RNA SNOR116
KEGG ortholog K27182
Symbol: SNOR116

## Genes in model organisms
Arabidopsis thaliana (thale cress): AT1G09877
